A KEGG ortholog group

[Diseases]
* Breast cancer (H00031)

[Functional classification]
* KEGG Orthology (KO) > Not Included in Pathway or Brite > Unclassified: metabolism > Enzymes with EC numbers
* Enzymes > 1. Oxidoreductases > 1.10  Acting on diphenols and related substances as donors > 1.10.5  With a quinone or related compound as acceptor > 1.10.5.1  this ortholog

The ortholog described above: ribosyldihydronicotinamide dehydrogenase (quinone)
KEGG ortholog K08071
Symbol: NQO2
EC: 1.10.5.1

[Genes in model organisms]
* Homo sapiens (human): NQO2
* Mus musculus (house mouse): Nqo2
* Rattus norvegicus (rat): Nqo2

[Cross-references]
* GO: 0008753

[References]
* Zhao Q et al. Unexpected genetic and structural relationships of a long-forgotten flavoenzyme to NAD(P)H:quinone reductase (DT-diaphorase) Proc Natl Acad Sci U S A 94:1669-74 (1997) PMID:9050836
* Wu K et al. Catalytic properties of NAD(P)H:quinone oxidoreductase-2 (NQO2), a dihydronicotinamide riboside dependent oxidoreductase. Arch Biochem Biophys 347:221-8 (1997) PMID:9367528
* Jaiswal AK. Human NAD(P)H:quinone oxidoreductase2. Gene structure, activity, and tissue-specific expression. J Biol Chem 269:14502-8 (1994) PMID:8182056
